MNXR136847: dicarboxylate 3oxoacyl-coa thiolase (c8:0)

Reaction: 7-carboxy-3-oxoheptanoyl-coa (MNXM10414) + CoA (MNXM727276) = hexanedioyl-CoA (MNXM1104115) + acetyl-CoA (MNXM1104266)
Not balanced or not checked.
Compounds:
- 7-carboxy-3-oxoheptanoyl-coa (MNXM10414; seedM:cpd16651)
- CoA (MNXM727276; chebi:57287), C21H32N7O16P3S, charge -4, SMILES CC(C)(COP(=O)([O-])OP(=O)([O-])OC[C@H]1O[C@@H](N2C=NC3=C2N=CN=C3N)[C@H](O)[C@@H]1OP(=O)([O-])[O-])[C@@H](O)C(=O)NCCC(=O)NCCS
- hexanedioyl-CoA (MNXM1104115; chebi:76327), C27H39N7O19P3S, charge -5, SMILES CC(C)(COP(=O)([O-])OP(=O)([O-])OC[C@H]1O[C@@H](N2C=NC3=C2N=CN=C3N)[C@H](O)[C@@H]1OP(=O)([O-])[O-])[C@@H](O)C(=O)NCCC(=O)NCCSC(=O)CCCCC(=O)[O-]
- acetyl-CoA (MNXM1104266; chebi:57288), C23H34N7O17P3S, charge -4, SMILES CC(=O)SCCNC(=O)CCNC(=O)[C@H](O)C(C)(C)COP(=O)([O-])OP(=O)([O-])OC[C@H]1O[C@@H](N2C=NC3=C2N=CN=C3N)[C@H](O)[C@@H]1OP(=O)([O-])[O-]

The same reaction in each source database:
- ModelSEED rxn12260 (dicarboxylate 3oxoacyl-coa thiolase (c8:0); C8:0-CARBOXY3OXOCOA-THIOLASE-RXN): CoA + 7-carboxy-3-oxoheptanoyl-coa = Acetyl-CoA + Adipyl-CoA
